Organism: Bordetella petrii (strain ATCC BAA-461 / DSM 12804 / CCUG 43448 / CIP 107267 / Se-1111R)

Member: Acyl carrier protein, gene acpP (Bpet1756), UniProt A9III0
  Location: Cytoplasm
  Function: Carrier of the growing fatty acid chain in fatty acid biosynthesis.
  Evidence for the pathway: by sequence model
Member: Beta-ketoacyl-[acyl-carrier-protein] synthase III, gene fabH (Bpet1753), UniProt A9IIH4, EC 2.3.1.180
  malonyl-[ACP] + acetyl-CoA + H(+) = 3-oxobutanoyl-[ACP] + CO2 + CoA [RHEA:12080]
  Location: Cytoplasm
  Function: Catalyzes the condensation reaction of fatty acid synthesis by the addition to an acyl acceptor of two carbons from malonyl-ACP. Catalyzes the first condensation reaction which initiates fatty acid synthesis and may therefore play a role in governing the total rate of fatty acid production. Possesses both acetoacetyl-ACP synthase and acetyl transacylase activities. Its substrate specificity determines the biosynthesis of branched-chain and/or straight-chain of fatty acids.
  Evidence for the pathway: by sequence model

Pathway: fatty acid biosynthesis (lipid metabolism) in Bordetella petrii (strain ATCC BAA-461 / DSM 12804 / CCUG 43448 / CIP 107267 / Se-1111R).
